uraha (ZFIN:ZDB-GENE-060825-253)
GO-CAM causal activity model. Organism: Danio rerio.

Annotated activities:
- uraha has hydrolase activity, acting on carbon-nitrogen (but not peptide) bonds, in linear amides [PMID 16952372]
- uraha has hydroxyisourate hydrolase activity [PMID 28508122]
- uraha acts causally upstream of or within purine nucleobase metabolic process [PMID 16462750]
Other statements:
- hydrolase activity, acting on carbon-nitrogen (but not peptide) bonds, in linear amides
- uraha (located in peroxisome) [PMID 16462750]